L-methionine biosynthesis via salvage pathway in Acidiphilium cryptum (strain JF-5)

Class: Amino-acid biosynthesis

Sub-pathway: L-methionine from S-methyl-5-thio-alpha-D-ribose 1-phosphate
Step 1 of 6: Methylthioribose-1-phosphate isomerase, gene mtnA (Acry_0161), UniProt A5FUV7, EC 5.3.1.23
  5-(methylsulfanyl)-alpha-D-ribose 1-phosphate = 5-(methylsulfanyl)-D-ribulose 1-phosphate [RHEA:19989]
  Evidence for the pathway: by sequence model
Step 2 of 6: Methylthioribulose-1-phosphate dehydratase, gene mtnB (Acry_0017), UniProt A5FUG4, EC 4.2.1.109
  5-(methylsulfanyl)-D-ribulose 1-phosphate = 5-methylsulfanyl-2,3-dioxopentyl phosphate + H2O [RHEA:15549]
  Cofactors: Zn(2+)
  Function: Catalyzes the dehydration of methylthioribulose-1-phosphate (MTRu-1-P) into 2,3-diketo-5-methylthiopentyl-1-phosphate (DK-MTP-1-P).
  Evidence for the pathway: by sequence model
Step 3 of 6: Enolase-phosphatase E1, gene mtnC (Acry_0019), UniProt A5FUG6, EC 3.1.3.77
  5-methylsulfanyl-2,3-dioxopentyl phosphate + H2O = 1,2-dihydroxy-5-(methylsulfanyl)pent-1-en-3-one + phosphate [RHEA:21700]
  Cofactors: Mg(2+)
  Evidence for the pathway: by sequence model
Step 4 of 6: Enolase-phosphatase E1, gene mtnC (Acry_0019), UniProt A5FUG6, EC 3.1.3.77
  5-methylsulfanyl-2,3-dioxopentyl phosphate + H2O = 1,2-dihydroxy-5-(methylsulfanyl)pent-1-en-3-one + phosphate [RHEA:21700]
  Cofactors: Mg(2+)
  Evidence for the pathway: by sequence model
Step 5 of 6: Acireductone dioxygenase, gene mtnD (Acry_0018), UniProt A5FUG5, EC 1.13.11.54, 1.13.11.53
  1,2-dihydroxy-5-(methylsulfanyl)pent-1-en-3-one + O2 = 3-(methylsulfanyl)propanoate + CO + formate + 2 H(+) [RHEA:14161]
  1,2-dihydroxy-5-(methylsulfanyl)pent-1-en-3-one + O2 = 4-methylsulfanyl-2-oxobutanoate + formate + 2 H(+) [RHEA:24504]
  Cofactors: Fe(2+), Ni(2+)
  Function: Catalyzes 2 different reactions between oxygen and the acireductone 1,2-dihydroxy-3-keto-5-methylthiopentene (DHK-MTPene) depending upon the metal bound in the active site. Fe-containing acireductone dioxygenase (Fe-ARD) produces formate and 2-keto-4-methylthiobutyrate (KMTB), the alpha-ketoacid precursor of methionine in the methionine recycle pathway. Ni-containing acireductone dioxygenase (Ni-ARD) produces methylthiopropionate, carbon monoxide and formate, and does not lie on the methionine recycle pathway.
  Evidence for the pathway: by sequence model
